Genome-scale metabolic model of Staphylococcus epidermidis ATCC 12228 (BioModels MODEL2012220002): sep00860
Organism: Staphylococcus epidermidis ATCC 12228
9 reactions and 11 genes.

- Fe2+ + Protoporphyrin → 2 H+ + Protoheme in the cytosol. Ferrochelatase (EC 4.99.1.1), encoded by NP_765067.1.
- L-Glutamyl-tRNA(Glu) + 3 H+ + NADPH → L-Glutamate 1-semialdehyde + NADP+ + TRNA (Glu) in the cytosol. Glutamyl-tRNA reductase (EC 1.2.1.70), encoded by NP_764902.1.
- L-Glutamate 1-semialdehyde → 5-Amino-4-oxopentanoate in the cytosol. Glutamate-1-semialdehyde aminotransferase (EC 5.4.3.8), encoded by NP_764897.1 or NP_765103.1.
- 2 5-Amino-4-oxopentanoate → H+ + 2 H2O + Porphobilinogen in the cytosol. Porphobilinogen synthase (EC 4.2.1.24), encoded by NP_764898.1.
- H2O + 4 Porphobilinogen → Hydroxymethylbilane + 4 Ammonium in the cytosol. Hydroxymethylbilane synthase (EC 2.5.1.61, 4.3.1.8), encoded by NP_764900.1.
- Hydroxymethylbilane → H2O + Uroporphyrinogen III in the cytosol. Uroporphyrinogen-III synthase (EC 4.2.1.75), encoded by NP_764899.1.
- 2 S-Adenosyl-L-methionine + Uroporphyrinogen III → 2 S-Adenosyl-L-homocysteine + Dihydrosirohydrochlorin + H+ in the cytosol. Uroporphyrinogen methyltransferase (EC 2.1.1.107), encoded by NP_765531.1 or NP_765733.1.
- Dihydrosirohydrochlorin + NAD+ → H+ + NADH + Sirohydrochlorin in the cytosol. Sirohydrochlorin dehydrogenase (NAD) (EC 1.3.1.76), encoded by NP_765732.1.
- Fe2+ + Sirohydrochlorin → 3 H+ + Siroheme in the cytosol. Sirohydrochlorin ferrochelatase (EC 4.99.1.4), encoded by NP_765534.1 or NP_765732.1.

Genes: NP_765067.1, NP_764897.1, NP_765103.1, NP_764902.1, NP_764900.1, NP_764898.1, NP_765732.1, NP_765534.1, NP_765531.1, NP_765733.1, NP_764899.1